Organism: Homo sapiens
EC: 5.3.3.12
Location: Melanosome membrane; Single-pass type I membrane protein
General function: Involved in oxidoreductase activity
Specific function: Involved in regulating eumelanin and phaeomelanin levels.
Domains: Tyrosinase (PF00264)

## Reactions
L-Dopachrome = 5,6-Dihydroxyindole-2-carboxylic acid (experimental data; R03673)

## Associated metabolites
5,6-Dihydroxyindole-2-carboxylic acid; L-Dopachrome; 5,6-Dihydroxyindole

## Pathways
Alkaptonuria (SMP00169); Disulfiram Action Pathway (SMP00429); Dopamine beta-hydroxylase deficiency (SMP00498); Hawkinsinuria (SMP00190); melanin biosynthesis; Melanogenesis (map04916); Monoamine oxidase-a deficiency (MAO-A) (SMP00533); Tyrosine metabolism (map00350); Tyrosine metabolism (map00350); Tyrosinemia Type I (SMP00218); Tyrosinemia, transient, of the newborn (SMP00494)

## Gene Ontology
Biological process: oxidation-reduction process; epidermis development; cell development; melanin biosynthetic process from tyrosine; developmental pigmentation; positive regulation of neuroblast proliferation; ventricular zone neuroblast division
Cellular component: integral to membrane; cytosol; melanosome; melanosome membrane
Function: catalytic activity; oxidoreductase activity
Molecular function: copper ion binding; oxidoreductase activity; dopachrome isomerase activity
Process: metabolic process

## References
PMID 15489334, PMID 17081065, PMID 12643545, PMID 8148378, PMID 8206391, PMID 8306979, PMID 15057823, PMID 8530077, PMID 7929451, PMID 11777994, PMID 12843792

Protein: L-dopachrome tautomerase (gene DCT, UniProt P40126, HMDBP00209, locus 13q32); also called DCT, DT, L-dopachrome Delta-isomerase, TRP-2, TRP2, Tyrosinase-related protein 2